Relations of Homo sapiens DENND11 in Comparative Toxicogenomics Database, through Pathway Commons
Pathway Commons computed the links between genes from records about chemicals. Many just mean that two genes share a chemical or a treatment in the cited papers.

DENND11 has its expression controlled by NOG [PMID 27188386].
DENND11 is affected by 2-palmitoylglycerol [PMID 37199045]; Enterolactone [PMID 19167446]; N(alpha)-methyl-L-tryptophan [PMID 31054353]; Resveratrol [PMID 23557933]; acrylamide [PMID 32763439]; aflatoxin B1 [PMID 27153756]; all-trans-retinoic acid [PMID 33167477]; aristolochic acid A [PMID 33212167]; butanal [PMID 26079696]; coumestrol [PMID 19167446]; cyclosporin A [PMID 20106945, 25562108]; diuron [PMID 35967413]; dorsomorphin [PMID 27188386]; doxorubicin [PMID 29803840]; entinostat [PMID 27188386]; methylisothiazolinone [PMID 31629900]; paracetamol [PMID 21420995, 29067470]; phenylmercury acetate [PMID 26272509, 27188386]; temozolomide [PMID 31758290]; trichostatin A [PMID 24935251, 26272509, 27188386]; valproic acid [PMID 23179753, 24383497, 24935251, 25979313, 26272509, 27188386 and 2 more]; vorinostat [PMID 27188386].